SLC26A9: innate immunity interactions
Curated in InnateDB. Organism: Homo sapiens.

CFTR interacts with SLC26A9 (physical association). affinity chromatography technology, PMID 19643730